Ortholog: fatty-acid peroxygenase
KEGG ortholog K15629
Symbol: CYP152A
EC: 1.11.2.4

## Reactions catalysed
Fatty acid + Hydrogen peroxide <=> alpha-Hydroxy fatty acid + H2O (R09740)

## Functional classification
KEGG Orthology (KO) > Brite Hierarchies > Protein families: metabolism > Cytochrome P450
Enzymes > 1. Oxidoreductases > 1.11  Acting on a peroxide as acceptor > 1.11.2  Peroxygenases > 1.11.2.4  fatty-acid peroxygenase
Cytochrome P450 > Cytochrome P450, bacteria type > CYP152 family

## Genes in model organisms
Bacillus subtilis subsp. subtilis 168: cypC

## Cross-references
COG: COG2124

## References
Lee DS et al. Substrate recognition and molecular mechanism of fatty acid hydroxylation by cytochrome P450 from Bacillus subtilis. Crystallographic, spectroscopic, and mutational studies. J Biol Chem 278:9761-7 (2003) PMID:12519760 [CYP152A1]
